EC 6.3.4.9: biotin--[methylmalonyl-CoA-carboxytransferase] ligase

Other names: biotin--[methylmalonyl-CoA-carboxyltransferase] ligase; biotin--[methylmalonyl-CoA-carboxyltransferase] synthetase; biotin--[methylmalonyl-CoA-carboxytransferase] synthetase; biotin-transcarboxylase synthetase
Class: Ligases (EC 6.-.-.-) > Forming carbon-nitrogen bonds (EC 6.3.-.-) > Other carbon--nitrogen ligases (EC 6.3.4.-)
Reaction catalysed:
- apo-[methylmalonyl-CoA:pyruvate carboxytransferase] + biotin + ATP = holo-[methylmalonyl-CoA:pyruvate carboxytransferase] + AMP + diphosphate + H(+)
Rhea reactions: apo-[methylmalonyl-CoA:pyruvate carboxytransferase] + biotin + ATP = holo-[methylmalonyl-CoA:pyruvate carboxytransferase] + AMP + diphosphate + H(+) (RHEA:23668)

Swiss-Prot proteins (4 in 4 organisms):
- Homo sapiens (Human): HLCS (P50747)
- Mus musculus (Mouse): Hlcs (Q920N2)
- Saccharomyces cerevisiae (strain ATCC 204508 / S288c) (Baker's yeast): BPL1 (P48445)
- Schizosaccharomyces pombe (strain 972 / ATCC 24843) (Fission yeast): bpl1 (O14353)
